Pathway figure: Disulfidptosis pathway
Paper: Disulfidptosis and its emerging relevance in cancer and immunity. Qidong Li, et al. Ferroptosis Oxid Stress. 2025;1(NA). PMC12879491, F2
Text mining of the figure suggests these Homo sapiens genes: SLC7A11, TXNRD1, RAC1

Caption: The disulfidptosis pathway. (A) Under glucose-replete conditions, the PPP continuously produces NADPH, which provides the reducing power required for the conversion of SLC7A11-imported cystine into cysteine. This reduction process prevents aberrant disulfide bond accumulation in ACPs, thereby maintaining cytoskeletal stability and ensuring cell survival; (B) In contrast, glucose deprivation disrupts PPP activity and severely limits NADPH availability in SLC7A11-high cells. Sustained cystine import under these conditions leads to excessive intracellular accumulation of cystine and other disulfide-containing metabolites, which promote abnormal disulfide bond formation within ACPs. The resulting collapse of the actin network initiates disulfidptosis. Inhibition of TXNRD1, which mediates cystine reduction to cysteine or H2O2 treatment has also been shown to induce disulfidptosis in SLC7A11-high cells. Furthermore, the Rac1-WRC-Arp2/3 axis drives branched actin polymerization and lamellipodia formation, which are thought to provide a structural platform that facilitates disulfide bond formation in ACPs, thereby amplifying disulfidptosis. In the figure, disulfide bonds are illustrated as small red arcs. Created in BioRender. PPP: pentose phosphate pathway; NADPH: reduced nicotinamide adenine dinucleotide phosphate; SLC7A11: solute carrier family 7 member 1; ACPs: actin cytoskeleton proteins; TXNRD1: Thioredoxin reductase 1
